MNXR203197: reaction in the MetaNetX namespace

Reaction: 2,4,6-trinitrotoluene (MNXM1094296) + superoxide (MNXM1107906) + H(+) (MNXM1) = 2,4,6-trinitrotoluene radical (MNXM1372698) + O2 (MNXM735438)
Mass and charge balanced.
Compounds:
- 2,4,6-trinitrotoluene (MNXM1094296; chebi:46053), C7H5N3O6, charge 0, SMILES CC1=C([N+](=O)[O-])C=C([N+](=O)[O-])C=C1[N+](=O)[O-]
- superoxide (MNXM1107906; chebi:18421), O2, charge -1, SMILES [O][O-]
- H(+) (MNXM1; mnx:PROTON), H, charge 1, SMILES [H+]
- 2,4,6-trinitrotoluene radical (MNXM1372698; chebi:231530), C7H6N3O6, charge 0, SMILES CC1=C([N+](=O)[O-])C=C(N([O])O)C=C1[N+](=O)[O-]
- O2 (MNXM735438; chebi:15379), O2, charge 0, SMILES O=O

The same reaction in each source database:
- Rhea 80515: 2,4,6-trinitrotoluene radical + O2 = 2,4,6-trinitrotoluene + superoxide + H(+)
